Reaction: 3'-Phosphoadenylyl sulfate + Quercetin 3-sulfate <-> Adenosine 3',5'-bisphosphate + Quercetin 3,4'-bissulfate (SABIO-RK)